Sf1 (splicing factor 1)
Mus musculus, TRRUST v2

Content: regulatory links found by sentence-based text mining and checked by hand

Activated targets (9):
- Abcg2 (ATP binding cassette subfamily G member 2 (Junior blood group)): PMID 24189494
- Amh (anti-Mullerian hormone): PMID 12907682, 12917325
- Cga (glycoprotein hormones, alpha subunit): PMID 12920232
- Cyp11a1 (cytochrome P450, family 11, subfamily a, polypeptide 1): PMID 17218410, 19477906, 22199361, 9013760
- Cyp26b1 (cytochrome P450, family 26, subfamily b, polypeptide 1): PMID 21757499
- Inha (inhibin alpha): PMID 23326390
- Nr0b1 (nuclear receptor subfamily 0, group B, member 1): PMID 9658405, 11923472
- Sox9 (SRY (sex determining region Y)-box 9): PMID 22215485, 22294746
- Vnn1 (vanin 1): PMID 15590666

Repressed targets (1):
- Pou5f1 (POU domain, class 5, transcription factor 1): PMID 22281008

Targets reported both ways (1):
- Lhb (luteinizing hormone beta): PMID 17244763, 22865884

Targets, direction not stated (4):
- Cyp17a1 (cytochrome P450, family 17, subfamily a, polypeptide 1): PMID 12765518
- Gnrh1 (gonadotropin releasing hormone 1): PMID 19095772
- Hsd3b4 (hydroxy-delta-5-steroid dehydrogenase, 3 beta- and steroid delta-isomerase 4): PMID 12765518
- Star (steroidogenic acute regulatory protein): PMID 10919277, 15026184
